Reaction: 2 cob(II)alamin-[cyanocobalamin reductase] + NADP(+) + 2 hydrogen cyanide = 2 apo-[cyanocobalamin reductase] + NADPH + 2 Dicopac
Not balanced or not checked.

The same reaction in each source database:
- Rhea: 2 cob(II)alamin-[cyanocobalamin reductase] + 2 hydrogen cyanide + NADP(+) = 2 cyanocob(III)alamin + 2 apo-[cyanocobalamin reductase] + NADPH + H(+)

Names: cyanocobalamin reductase
EC numbers: 1.16.1.6 (cyanocobalamin reductase)
Source identifiers: Rhea 16113
MetaNetX MNXR165779
